EC 2.7.1.223: aminoimidazole riboside kinase

Reaction catalysed:
- 5-amino-1-(beta-D-ribosyl)imidazole + ATP = 5-amino-1-(5-phospho-beta-D-ribosyl)imidazole + ADP + H(+)
Comments:
- The enzyme, characterized from the bacterium Salmonella enterica, can phosphorylate exogeneously-provided 5-amino-1-(beta-D-ribosyl)imidazole to form 5-amino-1-(5-phospho-beta-D-ribosyl)imidazole (AIR), an important intermediate in the production of both purine mononucleotides and the hydroxymethyl pyrimidine moiety of thiamine.
Class: Transferases (EC 2.-.-.-) > Transferring phosphorus-containing groups (EC 2.7.-.-) > Phosphotransferases with an alcohol group as acceptor (EC 2.7.1.-)
Rhea reactions: 5-amino-1-(beta-D-ribosyl)imidazole + ATP = 5-amino-1-(5-phospho-beta-D-ribosyl)imidazole + ADP + H(+) (RHEA:44748)

Swiss-Prot proteins (1 in 1 organisms):
- Salmonella typhimurium (strain LT2 / SGSC1412 / ATCC 700720): STM4066 (Q8ZKR2)
